Organism: Homo sapiens

Regulation collected from pathway and interaction resources:
- CBLB (E3 ubiquitin-protein ligase CBL-B) inhibits [this gene product] [KEGG, SIGNOR; PMID 27432944]
- FOXP3 (Forkhead box protein P3) regulates transcription of [this gene product] [HTRIdb; PMID 20554955]

Intercellular roles and location: extracellular, intracellular, plasma membrane, receptor, transmembrane, transmembrane predicted

Target: CLEC6A
Identifier: Q6EIG7
Protein name: C-type lectin domain family 6 member A